Pathway figure: Recognition of HSV-1 infection by pattern recognition receptors (PRRs)
Paper: Host Intrinsic and Innate Intracellular Immunity During Herpes Simplex Virus Type 1 (HSV-1) Infection. Thamir Alandijany. Front Microbiol. 2019;10:2611. PMC6856869, FIGURE 4
Possible Homo sapiens genes, matched automatically to the figure's text: TLR2, CGAS, IRF7, IRF3, IFI16

Caption: Recognition of HSV-1 infection by pattern recognition receptors (PRRs). Host cells are equipped with several PRRs that can recognize virion components (e.g., glycoprotein and vDNA) and structures accumulated during vDNA replication (e.g., dsRNA). Examples of PRRs include cyclic guanosine monophosphate-adenosine monophosphate synthase (cGAS), DExD/H-box helicases (DHX), melanoma differentiation-associated protein 5 (MDA5), retinoic acid-inducible gene I (RIG-I), and toll-like receptors (TLRs). It remains highly controversial whether interferon-gamma-inducible protein 16 (IFI16) can sense incoming vDNA in the nucleus (the dashed line represents uncertainty). PRRs signal through the stimulator of interferon genes (STING)-TANK-binding kinase 1 (TBK1)-IFN regulatory factor 3 and 7 (IRF3/7) pathway to induce interferon (IFN) production. Adapted with permission from .
